Complex: Interferon alpha receptor-ligand complex, IFNA1 variant
Organism: Homo sapiens
Complex Portal accession: CPX-5996
Also called: Type I IFN receptor-ligand complex; Interferon alpha beta receptor-ligand complex; IFNAR complex; Type I interferon receptor-ligand complex
Assembly: Heterotrimer

Receptor-ligand complex whose formation is triggered in response to viruses, bacteria or microbial nucleic acids to engage downstream signalling pathways that activate innate and adaptive immune responses. Following complex assembly TYK2 (P29597) and/or members of the JAK family of tyrosine-protein kinases are activated by reciprocal transphosphorylation. Subsequently, they phosphorylate several tyrosine residues in the membrane-distal, intracellular domains of IFNAR1 and IFNAR2, which, in turn, recruit further effector proteins that propagate downstream signalling.

Properties: There are three different types of IFNs (I-III), and the type I IFNs are the largest family. It can be divided into five classes (IFN-alpha, beta, epsilon, kappa and omega), of which IFN-alpha can be further divided into 12 subtypes (IFNA1,2,4,5,6,7,8,10,14,16,17,21). IFNAR1 and IFNAR2 are present as monomers at the plasma membrane of unstimulated cells. Upon stimulus induction (e.g. viral infection), type I IFNs bind IFNAR1 and IFNAR2 triggering the formation of an active signalling complex.

Gene Ontology: type I interferon receptor activity (GO:0004905); type I interferon signaling pathway (GO:0060337); cellular response to virus (GO:0098586); protein tyrosine kinase activity (GO:0004713)

Components:
- UniProt P01562, 1 copy
- IFNAR1 (Interferon alpha/beta receptor 1, UniProt P17181), 1 copy
- IFNAR2 (Interferon alpha/beta receptor 2, UniProt P48551), 1 copy

Evidence: biological system reconstruction evidence based on paralogy evidence used in manual assertion (ECO:0005546)
References: PMID 30936491, PMID 23046138